Tbp (MGI:MGI:101838)
Organism: Mus musculus
Type: Gene Ontology causal activity model

Annotated activities:
- Tbp has DNA binding [direct assay: PMID 18218637]
- Tbp has RNA polymerase II core promoter sequence-specific DNA binding [direct assay: PMID 21245044]
- Tbp has RNA polymerase II-specific DNA-binding transcription factor binding; input Mkx [physical interaction: PMID 19235719]
- Tbp acts causally upstream of or within transcription by RNA polymerase III (occurs in 4-8 cell stage embryo) [mutant phenotype: PMID 12411709]
- Tbp acts causally upstream of or within transcription by RNA polymerase III [sequence orthology: GO_REF:0000008]
- Tbp acts causally upstream of or within transcription by RNA polymerase II (occurs in 4-8 cell stage embryo) [mutant phenotype: PMID 12411709]
- Tbp has protein binding; input Pias2 [physical interaction: PMID 16522640]
- Tbp has protein binding; input Gpbp1 [physical interaction: PMID 14612417]
- Tbp has protein binding; input Taf7l [physical interaction: PMID 12665565]
- Tbp has protein binding; input Taf1b [physical interaction: PMID 9050847]
- Tbp has protein binding; input Taf1c [physical interaction: PMID 9050847]
- Tbp has protein binding; input Taf4 [physical interaction: PMID 12665565]
- Tbp has protein binding; input Zfp523 [physical interaction: PMID 16522640]
- Tbp has protein binding; input Ercc1; occurs in liver; occurs in nucleus [physical interaction: PMID 22323595]
- Tbp has protein binding; input Pias4 [physical interaction: PMID 16522640]
- Tbp has protein binding; input Taf1a [physical interaction: PMID 9050847]
- Tbp has protein binding; input Taf6 [physical interaction: PMID 12665565]
- Tbp has protein binding; input Pias1 [physical interaction: PMID 16522640]
- Tbp has protein binding; input Taf7 [physical interaction: PMID 17242199]
- Tbp has transcription cis-regulatory region binding [sequence orthology: GO_REF:0000008]
Other statements:
- Tbp (located in cytoplasm) [direct assay: PMID 12665565]
- Tbp (located in female pronucleus (part of animal zygote)) [direct assay: PMID 17641088]
- Tbp (located in male pronucleus (part of animal zygote)) [direct assay: PMID 17641088]
- Tbp (located in nucleus (part of 2-cell stage embryo; part of early embryonic cell (metazoa))) [direct assay: PMID 17641088]
- Tbp (located in nucleus (part of embryo)) [direct assay: PMID 12411709]
- Tbp (located in nucleus (part of liver)) [direct assay: PMID 22323595]
- Tbp (located in nucleus (part of ovary primordial follicle)) [direct assay: PMID 17641088]
- Tbp (located in nucleus (part of ovary primordial follicle; part of oocyte)) [direct assay: PMID 17641088]
- Tbp (located in nucleus (part of spermatocyte)) [direct assay: PMID 12665565]
- Tbp (located in nucleus) [direct assay: PMID 22194471]
- Tbp (located in pronucleus) [direct assay: PMID 16822332]
- Tbp (part of RNA polymerase I transcription regulator complex) [author statement supported by traceable reference: PMID 9050847]
- Tbp (part of transcription factor TFIID complex) [sequence orthology: PMID 14580349]